2-deoxy-D-ribose 1-phosphate degradation in Anaeromyxobacter sp. (strain K)

Class: Carbohydrate degradation

Sub-pathway: D-glyceraldehyde 3-phosphate and acetaldehyde from 2-deoxy-alpha-D-ribose 1-phosphate
Step 1 of 2: Phosphopentomutase, gene deoB (AnaeK_0954), UniProt B4UF79, EC 5.4.2.7
  2-deoxy-alpha-D-ribose 1-phosphate = 2-deoxy-D-ribose 5-phosphate [RHEA:27658]
  alpha-D-ribose 1-phosphate = D-ribose 5-phosphate [RHEA:18793]
  Cofactors: Mn(2+)
  Location: Cytoplasm
  Evidence for the pathway: by sequence model
